propionylcarnitine
Homo sapiens, Comparative Toxicogenomics Database, MeSH C003223

Interactions in context:
- APP protein mutant form results in increased abundance of propionylcarnitine (PMID 39172838)
- PF-06840003 inhibits the reaction [APP protein mutant form results in increased abundance of propionylcarnitine] (PMID 39172838)
- MAPT protein mutant form results in decreased abundance of propionylcarnitine (PMID 39172838)
- PF-06840003 inhibits the reaction [MAPT protein mutant form results in decreased abundance of propionylcarnitine] (PMID 39172838)

Effects on cell and tissue processes:
- [gypenoside affects carnitine metabolic process] which results in increased abundance of propionylcarnitine, in Liver, Cell Line, Tumor (PMID 37604220)
- [[Plasticizers co-treated with Cosmetics co-treated with Flame Retardants co-treated with perfluorooctanoic acid co-treated with Phytoestrogens] affects carnitine metabolic process] which affects the abundance of propionylcarnitine, in MCF-7 Cells (PMID 33325755)
- Probenecid analog promotes the reaction [[Vinblastine affects carnitine metabolic process] which results in decreased abundance of propionylcarnitine], in MCF-7 Cells (PMID 38101600)
- [Vinblastine affects carnitine metabolic process] which results in decreased abundance of propionylcarnitine, in MDA-MB-231 Cells (PMID 38101600)
- [Zoledronic Acid affects regulation of cellular metabolic process] which results in decreased abundance of propionylcarnitine, in Kidney Tubules, Proximal, Epithelial Cells, Cell Line (PMID 28871336)
